MNXR190728: 4-hydroxybenzoate--coenzyme A ligase

Reaction: 4-hydroxybenzoyl-CoA + diphosphate + AMP = 4-hydroxybenzoate + ATP + CoA
Mass and charge balanced.
EC numbers: 6.2.1.27 (4-hydroxybenzoate--CoA ligase)

The same reaction in each source database:
- BiGG BCOALIG2 (4-hydroxybenzoate--coenzyme A ligase): AMP C10H12N5O7P + Diphosphate + 4 hydroxybenoyl CoA C28H36N7O18P3S = 4-Hydroxybenzoate + ATP C10H12N5O13P3 + Coenzyme A
- KEGG R01300 (4-hydroxybenzoate:CoA ligase (AMP-forming)): ATP + 4-Hydroxybenzoate + CoA <=> AMP + Diphosphate + 4-Hydroxybenzoyl-CoA
- MetaCyc 4-HYDROXYBENZOATE--COA-LIGASE-RXN: coenzyme A + 4-hydroxybenzoate + ATP => 4-hydroxybenzoyl-CoA + diphosphate + AMP
- Rhea 23116: 4-hydroxybenzoate + ATP + CoA = 4-hydroxybenzoyl-CoA + AMP + diphosphate
- SABIO-RK 1515: ATP + Coenzyme A + 4-Hydroxybenzoate = Diphosphate + AMP + 4-Hydroxybenzoyl-CoA
- ModelSEED rxn00964 (4-Hydroxybenzoate:CoA ligase (AMP-forming); 4-hydroxybenzoate-CoA ligase; 4-hydroxybenzoate-CoA synthetase; 4-hydroxybenzoate-coenzyme A ligase (AMP-forming); 4-hydroxybenzoate:CoA ligase (AMP-forming); 4-hydroxybenzoyl coenzyme A synthetase; 4-hydroxybenzoyl-CoA ligase; R01300): ATP + CoA + 4-Hydroxybenzoate = PPi + AMP + H+ + 4-Hydroxybenzoyl-CoA
